One lipid class (a kind of Monoalkylmonoacylglycero-3-phosphate), from SwissLipids.
SMILES: [O-]P([O-])(=O)OCC(COC=C[*])OC([*])=O

This is 1-O-(alk-1-enyl)-2-acyl-glycero-3-phosphate.